Relations of Homo sapiens BBOX1 in Recon X, through Pathway Commons
Pathway Commons derived these pairs by rule from the database's reactions. Any PMIDs belong to those reactions, and may not test the pair.

BBOX1 catalyses a step that follows the step catalysed by ABCD1 [PMID 9753662, 14598172]; ALDH9A1 [PMID 2925663, 6497835, 8645224, 8786138, 9753662, 10702312 and 2 more]; BCAT1 [PMID 6933702, 9165094, 9753662]; FASN [PMID 4424886, 4441366, 5099217, 8329439, 9753662, 10585886 and 3 more]; GOT1 [PMID 2225456, 3346220, 6930651, 7113743, 7460273, 9753662 and 2 more]; GPT [PMID 1931970, 6497835, 9119391, 9753662, 9866202, 11863375 and 2 more]; GPT2 [PMID 9753662, 9866202, 11863375, 16489927]; IDH1 [PMID 319948, 894284, 3003502, 4436326, 5114531, 6497835 and 5 more]; IDH2 [PMID 11969, 319948, 894284, 3003502, 4436326, 5114531 and 1 more]; KYAT1 [PMID 8908429, 9753662, 10559215, 10756023]; PSAT1 [PMID 6497835, 9753662, 12633500, 20599753]; SLC13A3 [PMID 9753662, 10099705, 10794676]; SLC25A11 [PMID 4687397, 6497835, 8597574, 9753662, 14598172, 16920706 and 3 more]; SLC25A21 [PMID 6497835, 9753662, 11083877, 20599753]; SLC7A9 [PMID 9753662, 12739169].
BBOX1 catalyses a step that precedes the step catalysed by AGPAT4 [PMID 6361812, 8132483, 9753662, 14598172]; CPT1A [PMID 44, 1988962, 3955080, 7551818, 7977144, 8214594 and 31 more]; CPT1B [PMID 44, 1988962, 3955080, 7551818, 7977144, 8214594 and 32 more]; CPT1C [PMID 44, 1988962, 3955080, 7551818, 7977144, 8214594 and 31 more]; CPT2 [PMID 44, 1528846, 1988962, 3955080, 7551818, 7977144 and 32 more]; EGFR [PMID 6361812, 8132483, 9753662, 14598172]; ELOVL2 [PMID 6361812, 8132483, 9753662, 14598172]; ELOVL5 [PMID 6361812, 8132483, 9753662, 14598172]; ELOVL6 [PMID 6361812, 8132483, 9753662, 14598172]; ESCO1 [PMID 6361812, 8132483, 9753662, 14598172]; ESCO2 [PMID 6361812, 8132483, 9753662, 14598172]; FASN [PMID 4424886, 4441366, 5099217, 8329439, 9753662, 10585886 and 3 more]; HYAL3 [PMID 6361812, 8132483, 9753662, 14598172]; IDH1 [PMID 1735445, 1988962, 2355017, 6361812, 7892212, 9753662]; IDH2 [PMID 1735445, 1988962, 2355017, 6361812, 7892212, 9753662]; LPGAT1 [PMID 6361812, 8132483, 9753662, 14598172]; MBOAT2 [PMID 6361812, 8132483, 9753662, 14598172]; MBOAT7 [PMID 6361812, 8132483, 9753662, 14598172]; OXSM [PMID 6361812, 8132483, 9753662, 14598172]; PNPLA3 [PMID 6361812, 8132483, 9753662, 14598172]; SLC13A2 [PMID 8946005, 8967342, 9753662]; SLC22A4 [PMID 9753662, 12883891]; SLC22A5 [PMID 9753662, 9933568, 12827517, 12883891]; SLC25A10 [PMID 9753662, 14598172]; SLC33A1 [PMID 6361812, 8132483, 9753662, 14598172].
BBOX1 catalyses a step that precedes the step catalysed by TAFAZZIN [PMID 6361812, 8132483, 9753662, 14598172]; UROD [PMID 4424886, 4441366, 5099217, 8329439, 9753662, 10585886 and 1 more].
BBOX1 controls consumption of 2-oxoglutarate(2-) [PMID 6497835, 9753662, 20599753]; 4-(trimethylammonio)butanoate [PMID 6497835, 9753662, 20599753, 21439360].
BBOX1 controls production of (R)-carnitine [PMID 9753662]; succinate(2-) [PMID 6497835, 9753662, 20599753].